Type: chemical
Organism: Homo sapiens

Targets:
[this chemical] down-regulates FAAH by chemical inhibition. Other

Regulator: URB597
Identifier: CID:1383884